edn1 (ZFIN:ZDB-GENE-000920-1)
GO-CAM causal activity model. Organism: Danio rerio.

Annotated activities:
- edn1 acts causally upstream of or within neural crest cell differentiation [mutant phenotype: PMID 21073867]
- edn1 acts causally upstream of or within dorsal/ventral pattern formation [mutant phenotype: PMID 22031546]
- edn1 acts causally upstream of or within anterior lateral line neuromast development [mutant phenotype: PMID 20171200]
- edn1 acts causally upstream of or within cartilage development [mutant phenotype: PMID 16678149]
- edn1 acts causally upstream of or within cartilage morphogenesis [mutant phenotype: PMID 9007254]
- edn1 acts causally upstream of or within face morphogenesis [genetic interaction: PMID 20431122]
- edn1 acts causally upstream of or within cartilage development involved in endochondral bone morphogenesis [genetic interaction: PMID 20431122]
- edn1 acts causally upstream of or within embryonic viscerocranium morphogenesis [mutant phenotype: PMID 28109039]
- edn1 acts causally upstream of or within bone morphogenesis [mutant phenotype: PMID 20171200]
- edn1 acts causally upstream of or within anterior lateral line development [mutant phenotype: PMID 20171200]
- edn1 acts causally upstream of or within cranial skeletal system development [mutant phenotype: PMID 27058748]